One subsystem of OptFlux repository model iTZ479, a genome-scale metabolic model of Thermotoga maritima MSB8: 1 reaction and 1 gene.

reaction | equation | compartment | EC | gene rule | PMID
glycogen hydrolysis by samylases | glycogen (n=1500 repeat units) (glc alpha 1,4/6 glc) + 1124 H2O -> 750 D-Glucose + 375 Maltose | extracellular | - | TM_1840 | -

Subsystem: Glycogen Metabolism